AFP (alpha-fetoprotein)
Signalling relations curated in SPIKE. Organism: Homo sapiens.

Upstream: ZFHX3 inhibits (-) AFP by transcription regulation [Jung 2005, PMID 16251211]
Upstream: HNF4A regulates (effect not stated) AFP by transcription regulation [Nakabayashi 2004, PMID 15144905]
Interacts with: SGSM2 (IP) [PMID 16169070]; HLA-B (Y2H) [PMID 17145710, 17353931]